Pathway figure: Comparison of the Colony-live system with the conventional method
Paper: Colony-live —a high-throughput method for measuring microbial colony growth kinetics— reveals diverse growth effects of gene knockouts in Escherichia coli. Rikiya Takeuchi, et al. BMC Microbiol. 2014;14:171-171. PMC4096534, F3
Possible Homo sapiens genes, matched automatically to the figure's text: NFS1, GRHL1

Caption: Comparison of the Colony-live system with the conventional method. SKO mutants in the Keio collection showing growth defects were statistically identified. Growth values were determined by either the conventional method (CONV) or MGR-mass* value of Colony-live system. (A) Observed growth defects of SKO mutants in each subset were confirmed by referring to cited literature or through additional experiments. (B) SKO mutants displaying significantly slow growth (yellow) that are disrupted in the cysteine biosynthesis pathway are shown. Genes with an asterisk (such as CysK*) indicate SKO mutants showing normal MGR but low SPG (see Figure ). Metabolic reaction (solid lines), functional unit (boxes), and inner membrane (grey boxes) are shown. OAS: O-acetylserine.
